Custirsen sodium (USAN)
KEGG drug D09403

Properties:
Formula: C231H292N78Na20O119P20S20
Exact mass: 7780.6316
Mol weight: 7785.86
Type: Antisense oligonucleotide

Efficacy:
Antineoplastic

Targets:
CLU (mRNA)

Classification:
Target-based classification of drugs > Not elsewhere classified > Genetic information processing > Chaperone and folding catalyst > CLU

Cross-references:
CAS: 685922-56-9
PubChem: 96026083
